MNXR131702: pantetheine-phosphate adenylyltransferase

Reaction: diphosphate + 3'-Dephospho-ethyldethia-CoA = N-Pentylpantothenamide 4-phosphate + ATP
Not balanced or not checked.
Compounds:
- diphosphate (MNXM11; chebi:33019), HO7P2, charge -3, SMILES [H]OP(=O)([O-])OP(=O)([O-])[O-]
- 3'-Dephospho-ethyldethia-CoA (MNXM164184; sabiorkM:28306)
- N-Pentylpantothenamide 4-phosphate (MNXM164960; sabiorkM:27507)
- ATP (MNXM3; chebi:30616), C10H12N5O13P3, charge -4, SMILES NC1=NC=NC2=C1N=CN2[C@@H]1O[C@H](COP(=O)([O-])OP(=O)([O-])OP(=O)([O-])[O-])[C@@H](O)[C@H]1O
EC numbers: 2.7.7.3 (pantetheine-phosphate adenylyltransferase)

The same reaction in each source database:
- SABIO-RK 13039: ATP + N-Pentylpantothenamide 4-phosphate = Diphosphate + 3'-Dephospho-ethyldethia-CoA
